Glycolysis/gluconeogenesis: reactions of human microbiome metabolites

Source: MiMeDB, the Microbial Metabolites Database

Reactions (main precursor => main product)
Acetic acid => Acetyl-CoA; enzyme: acyl-CoA synthetase short-chain family member 1; type: acetyl coenzyme a synthetase; source KEGG; VMH
Ethanol => Acetaldehyde; enzyme: alcohol dehydrogenase 1A (class I), alpha polypeptide; type: alcohol dehydrogenase, forward rxn (ethanol -> acetaldehyde); source VMH
Ethanol => Acetaldehyde; enzyme: aldo-keto reductase family 1, member A1 (aldehyde reductase); type: alcohol dehydrogenase (ethanol, nadp), forward reaction; source VMH
Acetaldehyde => Acetic acid; enzyme: aldehyde dehydrogenase 1 family, member B1; type: aldehyde dehydrogenase (acetylaldehyde, nad), mitochondrial; source KEGG; VMH
Acetaldehyde => Acetic acid; enzyme: aldehyde dehydrogenase 1 family, member A2; type: aldehyde dehydrogenase (acetaldehyde, nadp); source KEGG; VMH